Impact of Diabetes and Obesity on Alveolar Type 2 (AT2)-Lipofibroblast (LIF) Interactions After COVID-19 Infection
Potential Impact of Diabetes and Obesity on Alveolar Type 2 (AT2)-Lipofibroblast (LIF) Interactions After COVID-19 Infection. Marjan Nouri-Keshtkar, et al. Front Cell Dev Biol. 2021;9:676150. PMC8295688, F1

Synergic destructive effects of diabetes and SARS-CoV-2. In the hyperglycemia situation, accumulation of glucose into the cell can induce mitochondrial dysfunction, production of AGEs and polyol pathway activation that can induce ROS. Production of ROS can lead to cell injury and also inflammation through activation of the NFκB pathway. Also, after the virus enters into the cell through ACE2, the initial virus replication can lead to ROS induction. Once more, ROS can induce inflammation through activation of the NFκB pathway or induction of macrophage activity. Recognition of the virus by NLRP3 at the cell surface leads to binding of NLRP3 to the pro-caspase-1 through the ASC. This connection activates caspase-1 which leads to the cleavage of pro-inflammatory cytokines like pro-IL-1β, pro-IL-18, and GSMD. This results in the production of mature IL-1β and IL-18 and N-terminal products, respectively. N-terminal products located into cell membranes result in the creation of the GSMD pore. Following cell perforation and release of the cellular content into the extracellular space, inflammation, cell swelling, and pyroptosis can occur. After appearance of the adaptive immune response, generation of neutralizing antibodies and binding of macrophage virus receptors to the virus, cytokines, and chemokines such as IL-6, IFNγ, MCP-1, and IP-10 are produced and secreted into the bloodstream of patients.

Candidate Homo sapiens genes, from OCR of the figure and alias matching: ACE2, TMPRSS2, NLRP3, IL1B, GSDMD, IFNG
Candidate Mus musculus genes, from OCR of the figure and alias matching: Ace2, Tmprss2, Nlrp3, Gsdmd, Ifng
